EIF2S1: pathway-derived functional interactions
Reactome functional interaction network. Organism: Homo sapiens.

EIF2S1 is acted on by [activation, catalysis] EIF2AK1, EIF2AK2, EIF2AK3, EIF2AK4.
EIF2S1 is acted on by [activation, same complex, shared input] EIF1AX.
EIF2S1 is acted on by [activation, shared input] EIF5.
EIF2S1 is acted on by [activation] DELE1, NPY4R2.
EIF2S1 is acted on by [catalysis, same complex, shared input] EIF2B1, EIF2B2, EIF2B3, EIF2B4, EIF2B5, FAU, RPL13A, RPS10, RPS11, RPS12, RPS13, RPS14, RPS15, RPS15A, RPS16, RPS17, RPS18, RPS19, RPS2, RPS20, RPS21, RPS23, RPS24, RPS25, RPS26, RPS27, RPS27A, RPS28, RPS29, RPS3, RPS3A, RPS4X, RPS4Y1, RPS5, RPS6, RPS7, RPS8, RPS9, RPSA.
EIF2S1 is acted on by [catalysis] GCN1, RPL10, RPL10A, RPL11, RPL12, RPL13, RPL14, RPL15, RPL17, RPL18, RPL18A, RPL19, RPL21, RPL22, RPL23, RPL23A, RPL24, RPL26, RPL27, RPL27A, RPL28, RPL29, RPL3, RPL30, RPL31, RPL32, RPL34, RPL35, RPL35A, RPL36, RPL36A, RPL37, RPL37A, RPL38, RPL39, RPL4, RPL41, RPL5, RPL6, RPL7, RPL7A, RPL8, RPL9, RPLP0, RPLP1, RPLP2, UBA52.
EIF2S1 is functionally linked, without direction, to [same complex, same reaction, shared input] EIF3A, EIF4A1, EIF4E.
EIF2S1 is functionally linked, without direction, to [same complex, same reaction] AAG1.
EIF2S1 is functionally linked, without direction, to [same complex, shared input] ABCF1, EIF2S2, EIF2S3, EIF3B, EIF3C, EIF3D, EIF3E, EIF3F, EIF3G, EIF3H, EIF3I, EIF3J, EIF3K, EIF3L, EIF3M, EIF4A2, EIF4B, EIF4G1, EIF4H, PABPC1.
EIF2S1 is functionally linked, without direction, to [same complex] EIF2S3B.
EIF2S1 is functionally linked, without direction, to [same reaction] EIF1, MAPK3.